Regulon: His_leader regulon
Species: Shewanella frigidimarina NCIMB 400
Database: RegPrecise 3
Biological process: Histidine biosynthesis
Regulator family: RF00514
Regulog: His_leader - Shewanellaceae
Regulator type: RNA regulatory element
Size: 8 genes in 1 operons
Method: comparative genomics reconstruction; positions are relative to the first gene's start codon

Regulated operons:
- hisG-hisD-hisC-hisB-hisH-hisA-hisF-hisI. Element: TCCACCATCATCACC... at -180 (score 45.1). Genes: hisG (Sfri_1720): ATP phosphoribosyltransferase (EC 2.4.2.17); hisD (Sfri_1719): Histidinol dehydrogenase (EC 1.1.1.23); hisC (Sfri_1718): Histidinol-phosphate aminotransferase (EC 2.6.1.9); hisB (Sfri_1717): Histidinol-phosphatase (EC 3.1.3.15) / Imidazoleglycerol-phosphate dehydratase (EC 4.2.1.19); hisH (Sfri_1716): Imidazole glycerol phosphate synthase amidotransferase subunit (EC 2.4.2.-); hisA (Sfri_1715): Phosphoribosylformimino-5-aminoimidazole carboxamide ribotide isomerase (EC 5.3.1.16); hisF (Sfri_1714): Imidazole glycerol phosphate synthase cyclase subunit (EC 4.1.3.-); hisI (Sfri_1713): Phosphoribosyl-AMP cyclohydrolase (EC 3.5.4.19) / Phosphoribosyl-ATP pyrophosphatase (EC 3.6.1.31).
